Organism: Homo sapiens
Source: CORUM
Cell line: HeLa cells, HEK293 cells
Purification: pull down
Reference: PMID 14688252

Subunits (5):
- EIF3G (eukaryotic translation initiation factor 3 subunit G): Eukaryotic translation initiation factor 3 subunit G
- EIF3A (eukaryotic translation initiation factor 3 subunit A): Eukaryotic translation initiation factor 3 subunit A
- EIF3I (eukaryotic translation initiation factor 3 subunit I): Eukaryotic translation initiation factor 3 subunit I
- EIF3B (eukaryotic translation initiation factor 3 subunit B): Eukaryotic translation initiation factor 3 subunit B
- EIF3J (eukaryotic translation initiation factor 3 subunit J): Eukaryotic translation initiation factor 3 subunit J

Complex: EIF3 complex (EIF3A, EIF3B, EIF3G, EIF3I, EIF3J)
EIF3b appears to be a central scaffolding subunit. The authors conclude that EIF3J promotes the stable association of EIF3 subcomplexes to the 40S ribosomal subunit.
Functions: translational initiation
